Reaction: H2O + Benzyloxycarbonyl-Tyr-Gly-NH2 <-> Glycine amide + Benzyloxycarbonyl-Tyr (SABIO-RK)
MetaNetX Reaction: MNXR132405

Bacillus thermoproteolyticus: thermolysin (EC 3.4.24.27), npr (P00800). Source: Thermolysin: kinetic study with oligopeptides (PMID 4993757).
  H2O + Benzyloxycarbonyl-Tyr-Gly-NH2 => Glycine amide + Benzyloxycarbonyl-Tyr; rate law Michaelis-Menten; pH 7, 40 °C; concentration(unknown compound) 0.0004 mg/ml, kcat 0.125 s^-1, concentration(Benzyloxycarbonyl-Tyr-Gly-NH2) 0.0075 M, Km(Benzyloxycarbonyl-Tyr-Gly-NH2) 0.0208 M, kcat/Km(Benzyloxycarbonyl-Tyr-Gly-NH2) 6 M^-1 s^-1